Reaction: NADH (MNXM10) + 2 H(+) (MNXM1) + (5Z,7E,9E,14Z,17Z)-icosapentaenoate (MNXM4185) = isopimara-7,15-dienal (MNXM734844) + NAD(+) (MNXM8) + H2O (WATER)
Mass and charge balanced.
Compounds:
- NADH (MNXM10; chebi:57945), C21H27N7O14P2, charge -2, SMILES NC(=O)C1=CN([C@@H]2O[C@H](COP(=O)([O-])OP(=O)([O-])OC[C@H]3O[C@@H](N4C=NC5=C4N=CN=C5N)[C@H](O)[C@@H]3O)[C@@H](O)[C@H]2O)C=CC1
- H(+) (MNXM1; mnx:PROTON), H, charge 1, SMILES [H+]
- (5Z,7E,9E,14Z,17Z)-icosapentaenoate (MNXM4185; chebi:60025), C20H29O2, charge -1, SMILES CC/C=C\C/C=C\CCC/C=C/C=C/C=C\CCCC(=O)[O-]
- isopimara-7,15-dienal (MNXM734844; chebi:52485), C20H30O, charge 0, SMILES C=C[C@@]1(C)CC[C@H]2C(=CC[C@@H]3[C@]2(C)CCC[C@@]3(C)C=O)C1
- NAD(+) (MNXM8; chebi:57540), C21H26N7O14P2, charge -1, SMILES NC(=O)C1=CC=C[N+]([C@@H]2O[C@H](COP(=O)([O-])OP(=O)([O-])OC[C@H]3O[C@@H](N4C=NC5=C4N=CN=C5N)[C@H](O)[C@@H]3O)[C@@H](O)[C@H]2O)=C1
- H2O (WATER; mnx:WATER), H2O, charge 0, SMILES [H]O[H]

The same reaction in each source database:
- ModelSEED: H2O + NAD + Isopimaradienal = NADH + 2 H+ + (5Z,7E,9E,14Z,17Z)-Eicosapentaenoate

Names: aldehyde dehydrogenase [NAD(P)+]; ALDEHYDE-DEHYDROGENASE-NADORNOP+-RXN.c.metaexp.5Z7E9E14Z17Z-EICOSAPENTAENOATE_CPD-8728_NAD_NADH; ALDH; aldehyde:NAD(P)+ oxidoreductase; aldehyde dehydrogenase [NAD(P)(+)]
EC numbers: 1.2.1.5 (aldehyde dehydrogenase [NAD(P)(+)])
Source identifiers: ModelSEED rxn36346
MetaNetX MNXR181665
